Ortholog: cholesterol oxidase
KEGG ortholog K03333
Symbol: choD
EC: 1.1.3.6

## Reactions catalysed
* Cholesterol + Oxygen <=> Cholest-4-en-3-one + Hydrogen peroxide (R01459)

## Pathways
* Steroid degradation (map00984)
* Microbial metabolism in diverse environments (map01120)

## Functional classification
* Enzymes > 1. Oxidoreductases > 1.1  Acting on the CH-OH group of donors > 1.1.3  With oxygen as acceptor > 1.1.3.6  cholesterol oxidase

## Genes in model organisms
* Mycobacterium tuberculosis H37Rv: choD

## Cross-references
* GO: 0016995

## References
* Brzostek A et al. Cholesterol oxidase is required for virulence of Mycobacterium tuberculosis. FEMS Microbiol Lett 275:106-12 (2007) doi:10.1111/j.1574-6968.2007.00865.x
